Pathway figure: Links between Alzheimer’s disease (AD) and ubiquitin-proteasome-mediated degradation
Paper: Perturbations of Ubiquitin-Proteasome-Mediated Proteolysis in Aging and Alzheimer’s Disease. Ashok N. Hegde, et al. Front Aging Neurosci. 2019;11:324. PMC6910070, F1

Caption: Links between Alzheimer’s disease (AD) and ubiquitin-proteasome-mediated degradation. The figure depicts the pathogenesis of AD and the resultant synaptic/cognitive dysfunction via Aβ and tau, the two main postulated mechanisms of AD. The connections between the ubiquitin-proteasome pathway (UPP) and the components of the two pathways are indicated. Only key relevant features of AD pathogenesis are shown. Processes with a purely inhibitory effect are shown by red connectors. Negative regulatory mechanisms with potential for therapeutic intervention are shown by purple connectors. APP, amyloid precursor protein; s-APPβ, soluble N-terminal APP fragment; PDE3, phosphodiesterase 3; PKA, Protein Kinase A (cAMP-dependent protein kinase); Ub-tau, tau with attachment of many ubiquitin (Ub) molecules (i.e., polyubiquitinated tau); stars indicate phosphorylation; shapes with filled red circles with tails represent polyubiquitin attachment. Created with http://biorender.com/.
